iECIAI1_1343: Iron uptake and metabolism
Organism: Escherichia coli IAI1
1 reaction and 3 genes.
The model file names no subsystems; reactions are grouped by the subsystem or pathway that their identifiers have in BiGG, VMH, KEGG or MetaCyc, so a group may be only a fragment of its pathway.

1. Flavodoxin reductase (NADPH)
   2 Flavodoxin semi oxidized + Nicotinamide adenine dinucleotide phosphate - reduced → 2 Flavodoxin reduced + H+ + Nicotinamide adenine dinucleotide phosphate  (cytosol)
   Genes: (fldA [ECIAI1_0663] and fpr [ECIAI1_4129]) or (fldB [ECIAI1_3014] and fpr [ECIAI1_4129])

Genes: fldA, fpr, fldB